Automatic matches of the figure's words to Homo sapiens gene names (unchecked): ADAM17, HBEGF, EGFR

Caption: Schematic model depicting the role of ADAM17/HB‐EGF/EGFR signalling pathway in directional collective migration of epidermal cells
Paper: Polarization of ADAM17‐driven EGFR signalling in electric field‐guided collective migration of epidermal sheets. Naixin Jia, et al. J Cell Mol Med. 2020 Dec;24(23):14073-14085. PMC7753989, F6
Pathway figure: Schematic model depicting the role of ADAM17/HB‐EGF/EGFR signalling pathway in directional collective migration of epidermal cells
